Type: synthetic organic

Targets:
epidermal growth factor receptor [EGFR] (allosteric modulator, inhibition; pIC50 8.7; human; PMID 36178776)
epidermal growth factor receptor [EGFR] (allosteric modulator, inhibition; pIC50 7.7; human; PMID 36178776)

Ligand: EGFR inhibitor 57